Candidate Homo sapiens genes, from OCR of the figure and alias matching: VIT, TFEB, MTOR, LRRK2, ATG13, AMBRA1, ATG14, CA1

Caption: Ca2+ is mostly involved in mTOR-independent autophagy induction. The canonical pathway of regulation and induction of autophagy is controlled by the mammalian/mechanistic target of rapamycin (mTOR). A variety of factors can inhibit mTOR and lead to autophagy activation. Inactivated mTOR activates and phosphorylates Unc-51 like autophagy activating kinase (ULK1) complex, forming a multiprotein complex with Beclin1, VPS34, AMBRA1, VPS34, and PI3K-III, known as the PI3K class III complex, and the formation of PIP3 (phosphatidylinositol 3-phosphate). PIP3 induces the initiation of the phagophore membrane, while the elongation is controlled by the Atg12-Atg5-Atg16L complex. At the same time, LC3 is lipidated and conjugated to phosphatidylethanolamine, forming the LC3-II and participating in the cargo recognition and closure of the autophagosome membrane. Cargo is degraded by the fusion of autophagosomes and lysosomes and is performed by lysosomal hydrolases. Ca2+ physiology and signaling have an important role in the induction of autophagy. Increased cytosolic Ca2+ levels, mediated by SOCC or release of intracellular stores (induced by thapsigargin, vitamin D ionomycin, or Ru360), can activate Ca2+calmodulin dependent kinase 2 (CaMKK2), which will activate protein kinase B (AKT); or alternatively, Ca2+ can directly activate AKT, initiating the signaling processes necessary for autophagy induction. The Ca2+ released from the lysosome can also activate AKT and CaMKK2, by the stimulating two-pore channels (TPC) and transient receptor potential cation channel, mucolipin subfamily, member 1 (TRPML1). In PD, the mutated protein leucine-rich repeat kinase 2 (LRRK2) can upregulate TPC activity, causing increased Ca2+ transport through the channel, and augment autophagy. The stored lysosomal Ca2+ released via TRPML1 activates calcineurin, which leads to transcription factor EB (TFEB) dephosphorylation. Dephosphorylated TFEB translocates to the nucleus, regulating lysosomal genesis, activation of autophagy, and increasing cell clearance. On the other hand, reduced Ca2+ channel activity can attenuate the autophagic response. Knocking-out presenilin leads to reduced lysosomal H+-ATPase pump and SERCA activities, as well as reduced autophagy. SERCA inhibition with thapsigargin shows similar results. Attenuated IP3R activity inhibits Ca2+ release from the ER, consequently reducing the CICR via RyR activation and decreases the autophagic response.
Paper: The Interplay between Ca2+ Signaling Pathways and Neurodegeneration. Rodrigo Portes Ureshino, et al. Int J Mol Sci. 2019 Dec;20(23):6004. PMC6928941, F2
Pathway figure: Ca2+ is mostly involved in mTOR-independent autophagy induction
